Relations of Homo sapiens MIR1258 in Comparative Toxicogenomics Database, through Pathway Commons

MIR1258 is affected by sodium arsenite [PMID 25879800].